Possible Homo sapiens genes, matched automatically to the figure's text: PIEZO1, YAP1, HES1, HEY1
Possible Mus musculus genes, matched automatically to the figure's text: Piezo1, Yap1, Hes1, Hey1

Caption: Mechano-sensing by LSECs drives fibrotic processes. LSECs can respond to changes in shear stress and pressure in the sinusoid through activation of PIEZO channels. Data by Hilscher et al. () suggests this is triggered by integrins and myosin filaments. PIEZO channel activation drives cleavage of Notch to release NICD, and transcription of Notch pathway genes HES1 and HEY1. Activation of this mechanism results in chemokine secretion (CXCL1) which recruits neutrophils (a). Signaling by LSECs is also known to trigger HSC activation (b) which leads to stiffening of the ECM, potentially driving activation of other mechano-sensitive pathways (c) such as YAP1.
Paper: Does Mechanocrine Signaling by Liver Sinusoidal Endothelial Cells Offer New Opportunities for the Development of Anti-fibrotics?. Sumeyye Soydemir, et al. Front Med (Lausanne). 2019;6:312. PMC6962108, F1
Pathway figure: Mechano-sensing by LSECs drives fibrotic processes
